Pathway figure: Toll like Receptor signalling by Prevotella histicola activates alternative NFKB signalling in Cystic Fibrosis bronchial epithelial cells compared to P. aeruginosa
Paper: Toll like Receptor signalling by Prevotella histicola activates alternative NF-κB signalling in Cystic Fibrosis bronchial epithelial cells compared to P. aeruginosa. Anne Bertelsen, et al. PLoS One. 2020;15(10):e0235803. PMC7544055, F5
Possible Homo sapiens genes, matched automatically to the figure's text: TLR2, TLR5, TLR4, RELB

Caption: Canonical NF-κB signalling pathway (left) utilising p65/p50 and the alternative NF-κB signalling pathway (right) signalling through RelB. While P. aeruginosa and flagellin signal through TLR4 / TLR5-NF-κB (p65), P. histicola signals through TLR5 activating the alternative NF-kB (RelB) pathway. HIF1α mediates this signalling through activation of IKKα. However, RelB might introduce a negative feedback on HIF-1a and may also inhibit IKbα. Proteins determined within the study are highlighted in colour.
